ColR  regulon
Pseudomonas putida KT2440, CollecTF

Regulator gene: Q88PE9

Activated targets (6):
- PP_3766: site TTCACACTTTTTTCAC at NC_002947.3:4296098-4296113, Beta-gal reporter assay, DNAse footprinting, Motif-discovery, PSSM site search, PMID 19445690
- PP_0035: site TTCACTATTTTTTCAC at NC_002947.3:39038-39053, Beta-gal reporter assay, DNAse footprinting, Motif-discovery, PSSM site search, PMID 19445690
- PP_0900: site TTGACGGTTTTTTCAC at NC_002947.3:1041402-1041417, Beta-gal reporter assay, DNAse footprinting, Motif-discovery, PSSM site search, PMID 19445690
- PP_2561: site CTAAGATTTTTTTGAC at NC_002947.3:2910679-2910694, Beta-gal reporter assay, DNAse footprinting, Motif-discovery, PSSM site search, PMID 19445690
- PP_0268: site TTCACGACTTTTTGAC at NC_002947.3:324502-324517, Beta-gal reporter assay, DNAse footprinting, Motif-discovery, PSSM site search, PMID 19445690
- PP_0903: site CCAACGTTTTTTTCAC at NC_002947.3:1043525-1043540, Beta-gal reporter assay, DNAse footprinting, Motif-discovery, PSSM site search, PMID 19445690

Repressed targets (1):
- PP_0737: site TTCACGTTTTTTTCAC at NC_002947.3:855942-855957, Beta-gal reporter assay, DNAse footprinting, Motif-discovery, PSSM site search, PMID 19445690
